Curated chemical-gene interactions, Comparative Toxicogenomics Database
Organism: organism not stated

Interactions in context:
- CYP3A4 protein results in increased metabolism of the compound (PMID 20305307)

Compound: Tramadol (MeSH D014147)
